# The YiaA-YiaB (YiaAB) Family (TC 9.B.44)

Transporter Classification Database family. Class 9: Incompletely Characterized Transport Systems; subclass 9.B: Putative transport proteins. 8 transport systems.

9.B.44.1.1  The putative 4 TMS YiaA-YiaB heterodimeric transporter (4 TMSs per protein)BacteriaYiaA-YiaB of E. coli
Proteins: yiaA (P0ADJ8) - Inner membrane protein YiaA - Escherichia coli (strain K12) - 4 TMS - Cell inner membrane / Multi-pass membrane protein; yiaB (P11286) - Inner membrane protein YiaB - Escherichia coli (strain K12) - 4 TMS
PMIDs: 6320721, 8041620, 9278503, 16738553, 15919996, 11867724
Pfam: PF05360

9.B.44.1.2  YiaAB homologue of 187 aas and 4 TMSs
Example: YiaAB-like protein of Comamonas testosteroni
Protein: D0J5W3 - YiaAB two helix - Comamonas testosteroni (strain CNB-2) - 4 TMS

9.B.44.2.1  The 2 TMS YiaAB homologue, VAS14_01721BacteriaVAS14_01721 of Vibrio angustum (85 aas; gi#90579640)
Protein: Q1ZQA1 - VAS14_01721 - Vibrio angustum S14 - 2 TMS - Late endosome membrane / Multi-pass membrane protein
Pfam: PF05360

9.B.44.2.2  The 4 TMS YiaAB homologues, AJS_3875BacteriaAJS_3875 of Acidovorax sp. JS42 (gi#121596162)
Protein: A1WCK7 - AJS_3875 - Acidovorax sp. (strain JS42) - 5 TMS - Late endosome membrane / Multi-pass membrane protein
Pfam: PF05360

9.B.44.2.3  YiaAB two helix domain-containing protein of 94 aas and 2 TMSs.
Example: YiaAB-like protein of Anabaena cylindrica
Protein: K9ZR90 - YiaAB two helix domain-containing protein - Anabaena cylindrica (strain ATCC 27899 / PCC 7122) - 2 TMS

9.B.44.2.4  Uncharacterized protein of 84 aas and 2 TMSs
Example: UP of Lactococcus lactis
Protein: A2RHF6 - Putative membrane protein - Lactococcus lactis subsp. cremoris (strain MG1363) - 2 TMS

9.B.44.3.1  Energy-converting hydrogenase A subunit I, EhaI or DUF788 domain-containing protein, of 71 aas and 2 TMSs
Example: EhaI of Methanobrevibacter ruminantium (Methanobacterium ruminantium)
Protein: MRU_RS07015 (D3E3Z3) - Energy-converting hydrogenase A subunit I EhaI - Methanobrevibacter ruminantium (strain ATCC 35063 / DSM 1093 / JCM 13430 / OCM 146 / M1) - 2 TMS

9.B.44.3.2  Uncharacterized protein of 71 aas and 2 TMSs.
Example: UP of Methanobrevibacter smithii
Protein: A5UJZ5 - Conserved hypothetical membrane protein Msm_0318 - Methanobrevibacter smithii (strain PS / ATCC 35061 / DSM 861) - 2 TMS